H+/K+-exchanging ATPase
EC 7.2.2.19
Class: Translocases > Catalysing the translocation of inorganic cations > Linked to the hydrolysis of a nucleoside triphosphate
Systematic name: ATP phosphohydrolase (P-type,H+/K+-exchanging)
Also called: H+-K+-ATPase; H,K-ATPase; (K+ + H+)-ATPase

Reaction
- ATP + H2O + H+[side 1] + K+[side 2] = ADP + phosphate + H+[side 2] + K+[side 1]

Substrates
- ATP; H2O; H+[side 1]; K+[side 2]

Products
- ADP; phosphate; H+[side 2]; K+[side 1]

Pathways
- Oxidative phosphorylation (map00190)
- Metabolic pathways (map01100)

Comment
- A P-type ATPase that undergoes covalent phosphorylation during the transport cycle. A gastric mucosal enzyme that catalyses the efflux of one H+ and the influx of one K+ per ATP hydrolysed.

Orthologs
- H+/K+-exchanging ATPase subunit beta (ATP4B, K01543): human ATP4B
- H+/K+-exchanging ATPase subunit alpha (ATP4A, K01542): human ATP4A
- non-gastric H+/K+-exchanging ATPase (ATP12A, K01544): human ATP12A

History
- EC 7.2.2.19 created 1984 as EC 3.6.1.36, transferred 2000 to EC 3.6.3.10, transferred 2018 to EC 7.2.2.19

References
- Sachs G et al. The energy source for gastric H+ secretion. Biochim Biophys Acta 162:210-9 (1968) PMID:5682852
- Hersey SJ et al. Gastric H+-K+-ATPase in situ: evidence for compartmentalization. Am J Physiol 257:G539-47 (1989) PMID:2552824
- Rabon EC and Reuben MA. The mechanism and structure of the gastric H,K-ATPase. Annu Rev Physiol 52:321-44 (1990) PMID:2158765
